Automatic matches of the figure's words to Homo sapiens gene names (unchecked): TSC2, PAM, BCR, CD19, PTEN, RBL2, TNF, CANX, CALR, TAPBP, B2M, CTSB, CD4, CIITA

Caption: Diagram representation of virus and inflammation-relevant pathways significantly perturbed by stimulation with SKF38393—SKF. The pathway diagrams are overlaid with the computed perturbation of each gene, accounting for both the gene fold change and for the accumulated perturbation propagated by any upstream genes. The highest negative perturbation is shown in dark blue, while the highest positive perturbation is shown in dark red. The legend embedded in each pathway described the value on the gradient. The pathways represented have been selected among the top five pathways for each stimulation due to their potential links with inflammation and viral control. (A) DRD1-induced Th1 and Th2 cell differentiation, (B) PI3K-AKT signaling pathway, and (C) DRD1-induced antigen processing and presentation pathways
Paper: Distinct roles of dopamine receptors in HIV latency reversal in a myeloid cell model. Liana V. Basova, et al. Front Immunol. 2026 May 28;17(NA). PMC13253437, F11
Pathway figure: Diagram representation of virus and inflammation-relevant pathways significantly perturbed by stimulation with SKF38393—SKF
